A KEGG ortholog group

Pathways
* Cell cycle - yeast (map04111)

Functional classification
* KEGG Orthology (KO) > Brite Hierarchies > Protein families: genetic information processing > Transcription factors
* Transcription factors > Eukaryotic type > Other transcription factors > Others

Name of this ortholog: G1-specific transcriptional repressor WHI5
KEGG ortholog K12413
Symbol: WHI5

Genes in model organisms
* Saccharomyces cerevisiae (budding yeast): WHI5

References
* de Bruin RA et al. Cln3 activates G1-specific transcription via phosphorylation of the SBF bound repressor Whi5. Cell 117:887-98 (2004) PMID:15210110
* Costanzo M et al. CDK activity antagonizes Whi5, an inhibitor of G1/S transcription in yeast. Cell 117:899-913 (2004) PMID:15210111
